One subsystem of iNJ661, a genome-scale metabolic model of Mycobacterium tuberculosis H37Rv: 49 reactions and 59 genes.

1. Purine-nucleoside phosphorylase (Xanthosine), EC 2.4.2.1, 2.4.2.-
   Phosphate + Xanthosine ⇌ Alpha-D-Ribose 1-phosphate + Xanthine  (cytosol)
   Genes: deoD [Rv3307]
   Rhea 27639, 27638; KEGG R02297; MetaNetX MNXR103349

2. Purine-nucleoside phosphorylase (Inosine), EC 2.4.2.15, 2.4.2.1
   Inosine + Phosphate ⇌ Hypoxanthine + Alpha-D-Ribose 1-phosphate  (cytosol)
   Genes: deoD [Rv3307]
   Rhea 27649, 27647; KEGG R01863; MetaNetX MNXR103347

3. Purine-nucleoside phosphorylase (Deoxyinosine), EC 2.4.2.1, 2.4.2.4
   Deoxyinosine + Phosphate ⇌ 2-Deoxy-D-ribose 1-phosphate + Hypoxanthine  (cytosol)
   Genes: deoD [Rv3307]
   Rhea 27750, 27751; KEGG R02748; MetaNetX MNXR103348

4. Purine-nucleoside phosphorylase (Deoxyguanosine), EC 2.4.2.1, 2.4.2.4
   Deoxyguanosine + Phosphate ⇌ 2-Deoxy-D-ribose 1-phosphate + Guanine  (cytosol)
   Genes: deoD [Rv3307]
   Rhea 27741, 27738; KEGG R01969; MetaNetX MNXR103346

5. Purine-nucleoside phosphorylase (Deoxyadenosine), EC 2.4.2.1
   Deoxyadenosine + Phosphate ⇌ 2-Deoxy-D-ribose 1-phosphate + Adenine  (cytosol)
   Genes: deoD [Rv3307]
   Rhea 27743, 27742; KEGG R02557; MetaNetX MNXR103344

6. Thymidine phosphorylase, EC 2.4.2.4, 2.4.2.2
   Phosphate + Thymidine ⇌ 2-Deoxy-D-ribose 1-phosphate + Thymine  (cytosol)
   Genes: deoA [Rv3314c]
   Rhea 16040, 16038; KEGG R01570; MetaNetX MNXR104887

7. Purine-nucleoside phosphorylase (Adenosine), EC 2.4.2.1
   Adenosine + Phosphate ⇌ Adenine + Alpha-D-Ribose 1-phosphate  (cytosol)
   Genes: deoD [Rv3307]
   Rhea 27644, 27645; KEGG R01561; MetaNetX MNXR103343

8. Adenine phosphoribosyltransferase, EC 2.4.2.8, 2.4.2.7
   Adenine + 5-Phospho-alpha-D-ribose 1-diphosphate → AMP + Diphosphate  (cytosol)
   Genes: apt [Rv2584c]
   Rhea 16610, 16612; KEGG R00190; MetaNetX MNXR95482

9. Purine-nucleoside phosphorylase (Guanosine), EC 2.4.2.15, 2.4.2.1
   Guanosine + Phosphate ⇌ Guanine + Alpha-D-Ribose 1-phosphate  (cytosol)
   Genes: deoD [Rv3307]
   Rhea 13236, 13234; KEGG R02147; MetaNetX MNXR103345

10. Hypoxanthine phosphoribosyltransferase (Hypoxanthine), EC 2.4.2.8
   Hypoxanthine + 5-Phospho-alpha-D-ribose 1-diphosphate → IMP + Diphosphate  (cytosol)
   Genes: hpt [Rv3624c]
   Rhea 17976, 17974; KEGG R01132; MetaNetX MNXR100752

11. IMP dehydrogenase, EC 1.1.1.205
   H2O + IMP + NAD+ → H+ + NADH + Xanthosine 5'-phosphate  (cytosol)
   Genes: guaB3 [Rv3410c] and guaB1 [Rv1843c] and guaB2 [Rv3411c]
   Rhea 11711, 11710; KEGG R01130; MetaNetX MNXR100830

12. GMP synthase, EC 6.3.5.2
   ATP + L-Glutamine + H2O + Xanthosine 5'-phosphate → AMP + L-Glutamate + GMP + 2 H+ + Diphosphate  (cytosol)
   Genes: guaA [Rv3396c]
   Rhea 11680, 11682; KEGG R01231; MetaNetX MNXR100384

13. Guanylate kinase (GMP:ATP), EC 2.7.4.8
   ATP + GMP ⇌ ADP + GDP  (cytosol)
   Genes: gmk [Rv1389]
   Rhea 20783, 20782; KEGG R00332; MetaNetX MNXR100144

14. IMP cyclohydrolase, EC 2.1.2.3, 3.5.4.10
   H2O + IMP ⇌ 5-Formamido-1-(5-phospho-D-ribosyl)imidazole-4-carboxamide  (cytosol)
   Genes: purH [Rv0957]
   Rhea 18446, 18445; KEGG R01127; MetaNetX MNXR100783

15. AICART2, EC 6.3.4.23
   5-Amino-1-(5-Phospho-D-ribosyl)imidazole-4-carboxamide + ATP + Formate ⇌ ADP + 5-Formamido-1-(5-phospho-D-ribosyl)imidazole-4-carboxamide + Phosphate  (cytosol)
   Rhea 24837, 24836; KEGG R06975; MetaNetX MNXR95640

16. Phosphoribosylaminoimidazolecarboxamide formyltransferase, EC 2.1.2.3
   10-Formyltetrahydrofolate + 5-Amino-1-(5-Phospho-D-ribosyl)imidazole-4-carboxamide ⇌ 5-Formamido-1-(5-phospho-D-ribosyl)imidazole-4-carboxamide + 5,6,7,8-Tetrahydrofolate  (cytosol)
   Genes: purH [Rv0957]
   Rhea 22192, 22193; KEGG R04560; MetaNetX MNXR95639

17. Phosphoribosylglycinamide formyltransferase, EC 2.1.2.2
   10-Formyltetrahydrofolate + N1-(5-Phospho-D-ribosyl)glycinamide ⇌ N2-Formyl-N1-(5-phospho-D-ribosyl)glycinamide + H+ + 5,6,7,8-Tetrahydrofolate  (cytosol)
   Genes: purT [Rv0389] or purN [Rv0956]
   Rhea 15053, 15054; KEGG R04325; MetaNetX MNXR99623

18. Phosphoribosylformylglycinamidine synthase, EC 6.3.5.3
   ATP + N2-Formyl-N1-(5-phospho-D-ribosyl)glycinamide + L-Glutamine + H2O → ADP + 2-(Formamido)-N1-(5-phospho-D-ribosyl)acetamidine + L-Glutamate + H+ + Phosphate  (cytosol)
   Genes: purQ [Rv0788] and purL [Rv0803]
   Rhea 17132, 17129; MetaNetX MNXR138721

19. Phosphoribosylaminoimidazole synthase, EC 6.3.3.1
   ATP + 2-(Formamido)-N1-(5-phospho-D-ribosyl)acetamidine → ADP + 5-amino-1-(5-phospho-D-ribosyl)imidazole + 2 H+ + Phosphate  (cytosol)
   Genes: purM [Rv0809]
   Rhea 23033, 23032; MetaNetX MNXR138720

20. Phosphoribosylaminoimidazole carboxylase, EC 4.1.1.21
   5-amino-1-(5-phospho-D-ribosyl)imidazole + CO2 ⇌ 5-amino-1-(5-phospho-D-ribosyl)imidazole-4-carboxylate + H+  (cytosol)
   Genes: (purK [Rv3276c] and pmmA [Rv3257c]) or (purK [Rv3276c] and purE [Rv3275c])
   Rhea 10794, 10795; MetaNetX MNXR95646

21. Phosphoribosylaminoimidazolesuccinocarboxamide synthase, EC 6.3.2.6
   5-amino-1-(5-phospho-D-ribosyl)imidazole-4-carboxylate + L-Aspartate + ATP ⇌ (S)-2-[5-Amino-1-(5-phospho-D-ribosyl)imidazole-4-carboxamido]succinate + ADP + H+ + Phosphate  (cytosol)
   Genes: purC [Rv0780]
   Rhea 22631, 22628; KEGG R04591; MetaNetX MNXR108987

22. Adenylosuccinate lyase, EC 4.3.2.2
   (S)-2-[5-Amino-1-(5-phospho-D-ribosyl)imidazole-4-carboxamido]succinate ⇌ 5-Amino-1-(5-Phospho-D-ribosyl)imidazole-4-carboxamide + Fumarate  (cytosol)
   Genes: (purB [Rv0777] or purB [Rv0777]) or (purB [Rv0777] or purB [Rv0777])
   Rhea 23920, 23923; KEGG R04559; MetaNetX MNXR108966

23. Adenylsuccinate lyase, EC 4.3.2.2
   N6-(1,2-Dicarboxyethyl)-AMP ⇌ AMP + Fumarate  (cytosol)
   Genes: (purB [Rv0777] or purB [Rv0777]) or (purB [Rv0777] or purB [Rv0777])
   Rhea 16854, 16853; KEGG R01083; MetaNetX MNXR95493

24. Adenylosuccinate synthase, EC 6.3.4.4
   L-Aspartate + GTP + IMP → N6-(1,2-Dicarboxyethyl)-AMP + GDP + 2 H+ + Phosphate  (cytosol)
   Genes: purA [Rv0357c]
   Rhea 15755, 15756; KEGG R01135; MetaNetX MNXR95495

25. Polyphosphate kinase
   ATP + Diphosphate → ADP + Inorganic triphosphate  (cytosol)
   Genes: ppk1 [Rv2984]

26. Adenylate kinase (Inorganic triphosphate), EC 2.7.4.3
   AMP + Inorganic triphosphate ⇌ ADP + Diphosphate  (cytosol)
   Genes: adk [Rv0733]
   MetaNetX MNXR95451

27. Sulfate adenylyltransferase, EC 2.7.7.4
   ATP + H+ + Sulfate → Adenosine 5'-phosphosulfate + Diphosphate  (cytosol)
   Genes: Rv1286 and cysD [Rv1285]
   Rhea 18135, 18134; KEGG R00529; MetaNetX MNXR104240

28. Adenylyl-sulfate kinase, EC 2.7.1.25
   Adenosine 5'-phosphosulfate + ATP → ADP + H+ + 3'-Phosphoadenylyl sulfate  (cytosol)
   Genes: Rv1286 and cysD [Rv1285]
   Rhea 24155, 24152; KEGG R00509; MetaNetX MNXR95159

29. Ribonucleoside-diphosphate reductase (UDP), EC 1.17.4.1
   Reduced thioredoxin + UDP → DUDP + H2O + Oxidized thioredoxin  (cytosol)
   Genes: nrdF1 [Rv1981c] and nrdZ [Rv0570]
   KEGG R02018; MetaNetX MNXR104066

30. Ribonucleoside-diphosphate reductase (CDP), EC 1.17.4.1
   CDP + Reduced thioredoxin → DCDP + H2O + Oxidized thioredoxin  (cytosol)
   Genes: (nrdF2 [Rv3048c] and nrdE [Rv3051c]) or (nrdF2 [Rv3048c] and nrdE [Rv3051c])
   KEGG R02024; MetaNetX MNXR104064

31. Ribonucleoside-diphosphate reductase (GDP), EC 1.17.4.1
   GDP + Reduced thioredoxin → DGDP + H2O + Oxidized thioredoxin  (cytosol)
   Genes: (nrdF2 [Rv3048c] and nrdE [Rv3051c]) or (nrdF2 [Rv3048c] and nrdE [Rv3051c])
   KEGG R02019; MetaNetX MNXR104062

32. Deoxyguanylate kinase (dGMP:ATP), EC 2.7.4.13, 2.7.4.12, 2.7.4.8
   ATP + DGMP ⇌ ADP + DGDP  (cytosol)
   Genes: gmk [Rv1389]
   Rhea 12697, 12699; KEGG R02090; MetaNetX MNXR97320

33. Ribonucleoside-diphosphate reductase (ADP), EC 1.17.4.1
   ADP + Reduced thioredoxin → DADP + H2O + Oxidized thioredoxin  (cytosol)
   Genes: nrdF1 [Rv1981c] and nrdZ [Rv0570]
   KEGG R02017; MetaNetX MNXR104060

34. Urease, EC 3.5.1.5
   H2O + 2 H+ + Urea → CO2 + 2 Ammonium  (cytosol)
   Genes: ureA [Rv1848] and ureC [Rv1850] and ureB [Rv1849]
   Rhea 20557, 20560; KEGG R00131; MetaNetX MNXR105153

35. Glutamine phosphoribosyldiphosphate amidotransferase, EC 2.4.2.14
   L-Glutamine + H2O + 5-Phospho-alpha-D-ribose 1-diphosphate → L-Glutamate + Diphosphate + 5-Phospho-beta-D-ribosylamine  (cytosol)
   Genes: hisH [Rv1602] or purF [Rv0808]
   Rhea 14905, 14908; KEGG R01072; MetaNetX MNXR100287

36. Phosphoribosylglycinamide synthase, EC 6.3.4.13
   ATP + Glycine + 5-Phospho-beta-D-ribosylamine ⇌ ADP + N1-(5-Phospho-D-ribosyl)glycinamide + H+ + Phosphate  (cytosol)
   Genes: purD [Rv0772]
   KEGG R04144; MetaNetX MNXR103139

37. Nucleoside triphosphate tripolyhydrolase
   GTP + H2O → Guanosine + Inorganic triphosphate  (cytosol)
   Genes: dgt [Rv2344c]
   Rhea 30562, 30559; MetaNetX MNXR102058

38. Nucleoside triphosphate tripolyhydrolase, EC 3.1.5.1
   DGTP + H2O → Deoxyguanosine + Inorganic triphosphate  (cytosol)
   Genes: dgt [Rv2344c]
   Rhea 15196, 15195; KEGG R01856; MetaNetX MNXR102057

39. Guanylate cyclase, EC 4.6.1.2, 4.6.1.1
   GTP → 3',5'-Cyclic GMP + Diphosphate  (cytosol)
   Genes: Rv2435c
   Rhea 13668, 13667; KEGG R00434; MetaNetX MNXR100463

40. 3',5'-cyclic-nucleotide phosphodiesterase, EC 3.1.4.35, 3.1.4.17
   3',5'-Cyclic GMP + H2O → GMP + H+  (cytosol)
   Genes: Rv0805
   Rhea 16957, 16958; KEGG R01234; MetaNetX MNXR100078

41. GTP diphosphohydrolase, EC 3.6.1.5
   GTP + 2 H2O → GMP + 2 H+ + 2 Phosphate  (cytosol)
   Genes: relA [Rv2583c]
   MetaNetX MNXR100458

42. GTP diphosphokinase, EC 2.7.6.5
   ATP + GTP → AMP + Guanosine 3'-diphosphate 5'-triphosphate + H+  (cytosol)
   Genes: relA [Rv2583c]
   Rhea 22091, 22089; KEGG R00429; MetaNetX MNXR100457

43. CYO1b
   2 Ferrocytochrome c + 0.5 O2 → 2 Ferricytochrome c + H2O  (cytosol)
   Genes: ctaE [Rv2193] and Rv1451 and ctaD [Rv3043c] and ctaC [Rv2200c]
   MetaNetX MNXR96966

44. ATP synthase (four protons for one ATP), EC 3.6.3.14
   ADP [cytosol] + 4 H+ [extracellular space] + Phosphate [cytosol] ⇌ ATP [cytosol] + H2O [cytosol] + 3 H+ [cytosol]
   Genes: atpF [Rv1306] and atpG [Rv1309] and atpB [Rv1304] and atpH [Rv1307] and atpE [Rv1305] and atpD [Rv1310] and atpC [Rv1311] and atpA [Rv1308]
   MetaNetX MNXR96136

45. Adenylate cyclase, EC 4.6.1.1
   ATP → CAMP + Diphosphate  (cytosol)
   Genes: (Rv1264 or (Rv1320c and Rv1319c and Rv1318c) or Rv1647 or cya [Rv1625c]) or Rv2435c
   Rhea 15389, 15390; KEGG R00089; MetaNetX MNXR95444

46. 3',5'-cyclic-nucleotide phosphodiesterase, EC 3.1.4.53, 3.1.4.17
   CAMP + H2O → AMP + H+  (cytosol)
   Genes: Rv0805
   Rhea 25278, 25280; KEGG R00191; MetaNetX MNXR95886

47. Adenylate kinase, EC 2.7.4.3
   AMP + ATP ⇌ 2 ADP  (cytosol)
   Genes: adk [Rv0733]
   Rhea 12975, 12973; KEGG R00127; MetaNetX MNXR95450

48. Adenosine deaminase, EC 3.5.4.4
   Adenosine + H2O + H+ → Inosine + Ammonium  (cytosol)
   Genes: add [Rv3313c]
   Rhea 24411, 24408; KEGG R01560; MetaNetX MNXR95432

49. Inosine hydrolase, EC 3.2.2.8, 3.2.2.2, 3.2.2.1
   H2O + Inosine → Hypoxanthine + D-Ribose  (cytosol)
   Genes: iunH [Rv3393]
   Rhea 16658, 16657; KEGG R01770; MetaNetX MNXR100844

Genes: deoD, purQ, purL, purC, purM, purD, ppk1, Rv0805, Rv1286, cysD, nrdF1, nrdZ, nrdF2, nrdE, deoA, iunH, ureA, ureC, ureB, guaB3, guaB1, guaB2, purH, hpt, hisH, purF, gmk, purT, purN, dgt, Rv2435c, relA, guaA, ctaE, Rv1451, ctaD, ctaC, atpF, atpG, atpB, atpH, atpE, atpD, atpC, atpA, Rv1264, Rv1320c, Rv1319c, Rv1318c, Rv1647, cya, adk, add, purK, pmmA, purE, purA, purB, apt

Subsystem: Purine Metabolism